MNXR176409: RXN-12416.c

Reaction: UDP (MNXM1102128) + Xyloglucans-Galactose-2 (MNXM728077) = UDP-alpha-D-galactose (MNXM1104754) + Xyloglucans-Xylose (MNXM741475)
Not balanced or not checked.
Compounds:
- UDP (MNXM1102128; chebi:58223), C9H11N2O12P2, charge -3, SMILES O=C1C=CN([C@@H]2O[C@H](COP(=O)([O-])OP(=O)([O-])[O-])[C@@H](O)[C@H]2O)C(=O)N1
- Xyloglucans-Galactose-2 (MNXM728077; seedM:cpd28358), C44H72O38*2, charge 0, SMILES [*]O[C@@H]1O[C@H](CO)[C@@H](O[C@@H]2O[C@H](CO[C@H]3OC[C@@H](O)[C@H](O)[C@H]3O)[C@@H](O[C@@H]3O[C@H](CO[C@H]4OC[C@@H](O)[C@H](O)[C@H]4O[C@@H]4O[C@H](O)[C@H](O)[C@H](O)[C@H]4O)[C@@H](O[C@@H]4O[C@H](CO[C@H]5OC[C@@H](O)[C@H](O)[C@H]5O)[C@@H](O[*])[C@H](O)[C@H]4O)[C@H](O)[C@H]3O)[C@H](O)[C@H]2O)[C@H](O)[C@H]1O
- UDP-alpha-D-galactose (MNXM1104754; chebi:66914), C15H22N2O17P2, charge -2, SMILES O=C1C=CN([C@@H]2O[C@H](COP(=O)([O-])OP(=O)([O-])O[C@H]3O[C@H](CO)[C@H](O)[C@H](O)[C@H]3O)[C@@H](O)[C@H]2O)C(=O)N1
- Xyloglucans-Xylose (MNXM741475; seedM:cpd28361), C39H64O33*2, charge 0, SMILES [*]O[C@@H]1O[C@H](CO)[C@@H](O[C@@H]2O[C@H](CO[C@H]3OC[C@@H](O)[C@H](O)[C@H]3O)[C@@H](O[C@@H]3O[C@H](CO[C@H]4OC[C@@H](O)[C@H](O)[C@H]4O)[C@@H](O[C@@H]4O[C@H](CO[C@H]5OC[C@@H](O)[C@H](O)[C@H]5O)[C@@H](O[*])[C@H](O)[C@H]4O)[C@H](O)[C@H]3O)[C@H](O)[C@H]2O)[C@H](O)[C@H]1O

The same reaction in each source database:
- ModelSEED rxn22882 (RXN-12416.c): UDP-galactose + Xyloglucans-Xylose = UDP + Xyloglucans-Galactose-2
- ModelSEED rxn47951: Xyloglucans-Xylose + UDP-D-galactopyranose = UDP + Xyloglucans-Galactose-2
